Equation: dTDP-4-dehydro-6-deoxy-alpha-D-glucose = dTDP-3-dehydro-6-deoxy-alpha-D-glucose
Left side:
- dTDP-4-dehydro-6-deoxy-alpha-D-glucose [dTDP-4-dehydro-6-deoxy-α-D-glucose(2−)]: CHEBI:57649; formula C16H22N2O15P2, charge -2; SMILES Cc1cn([C@H]2C[C@H](O)[C@@H](COP(=O)([O-])OP(=O)([O-])O[C@H]3O[C@H](C)C(=O)[C@H](O)[C@H]3O)O2)c(=O)[nH]c1=O
Right side:
- dTDP-3-dehydro-6-deoxy-alpha-D-glucose [dTDP-3-dehydro-6-deoxy-α-D-glucose(2−)]: CHEBI:63269; formula C16H22N2O15P2, charge -2; SMILES Cc1cn([C@H]2C[C@H](O)[C@@H](COP(=O)([O-])OP(=O)([O-])O[C@H]3O[C@H](C)[C@@H](O)C(=O)[C@H]3O)O2)c(=O)[nH]c1=O
Reaction SMILES (left to right): CC1=CN([C@H]2C[C@H](O)[C@@H](COP(=O)([O-])OP(=O)([O-])O[C@H]3O[C@H](C)C(=O)[C@H](O)[C@H]3O)O2)C(=O)NC1=O>>CC1=CN([C@H]2C[C@H](O)[C@@H](COP(=O)([O-])OP(=O)([O-])O[C@H]3O[C@H](C)[C@@H](O)C(=O)[C@H]3O)O2)C(=O)NC1=O
Status: approved, chemically balanced.

Literature: PMID:17209568

Enzyme classification: EC 5.3.2.4, TDP-4-oxo-6-deoxy-alpha-D-glucose-3,4-oxoisomerase (dTDP-3-dehydro-6-deoxy-alpha-D-glucopyranose-forming)
Cross-references: MetaCyc RXN-12840; KEGG R06424
Rhea entry RHEA:31839.
